Upregulation of the phenylpropanoid pathway resulted in the accumulation of metabolites from different sub-branches under cold stress and elevated CO2 levels
Metabolomic and transcriptomic changes underlying cold and anaerobic stresses after storage of table grapes. Itay Maoz, et al. Sci Rep. 2019;9:2917. PMC6393478, F4

Upregulation of the phenylpropanoid pathway resulted in the accumulation of metabolites from different sub-branches under cold stress and elevated CO2 levels. Grape berries of ‘Superior Seedless’ after harvest (T0), after storage for 6 weeks at low temperature (TC) or after storage at low temperature under O2 level of 5 kPa and CO2 levels of 15 kPa (T15). Graphs are colored according to the following key: flavonols (black), dihydroflavonols (green), flavan-3-ols and their derivative proanthocyanidins (red), stilbenoids (purple). Gene are presented in the heat-map analysis if in at least one of the treatments (T0, Tc or T15), genes were down- or upregulated with LogFC > (1.5) and FDR < 0.05. Heat-map was performed based on normalized read counts for the significantly regulated genes: red boxes indicate upregulated and green downregulated expression. Bar graphs describe changes in metabolite accumulation (Y-axis: relative abundance). In the heat-maps and in the bar graphs, samples are arranged, from left to right, as T0, TC and T15. PAL, phenylalanine ammonia lyase; C4H, cinnamate 4-hydroxylase; 4CL, 4-coumarate-CoA ligase; STS, stilbene synthase; CHS, chalcone synthase; CHI, chalcone isomerase; F3H, flavanone 3-hydroxylase; F3′H, flavonoid 3′-hydroxylase; FLS, flavonol synthase; F3′5′H, flavonoid 3′,5′-hydroxylase; DFR, dihydroflavonol 4-reductase; ANS, anthocyanidin synthase; ANR, anthocyanidin reductase; LAR, leucoanthocyanidin reductase. PBS3 and EPS1 two putative regulatory genes those are associated to salicylate biosynthesis. Dashed lines represent multi-step or unknown metabolic process while full line represents a single known enzymatic step. Levels of metabolites and expression of genes were analyzed based on three biological replications for each treatment (n = 3). Statistical analysis is presented in Supplementary Table . Units for metabolite levels are in peak abundance (Abun.).
